Equation: L-arabinitol + NAD(+) = L-xylulose + NADH + H(+)
Left side:
- L-arabinitol: CHEBI:18403; formula C5H12O5, charge 0; SMILES OC[C@H](O)C(O)[C@@H](O)CO
- NAD(+) [NAD(1−)]: CHEBI:57540; formula C21H26N7O14P2, charge -1; SMILES NC(=O)c1ccc[n+]([C@@H]2O[C@H](COP(=O)([O-])OP(=O)([O-])OC[C@H]3O[C@@H](n4cnc5c(N)ncnc54)[C@H](O)[C@@H]3O)[C@@H](O)[C@H]2O)c1
Right side:
- L-xylulose: CHEBI:17399; formula C5H10O5, charge 0; SMILES O=C(CO)[C@H](O)[C@@H](O)CO
- NADH [NADH(2−)]: CHEBI:57945; formula C21H27N7O14P2, charge -2; SMILES NC(=O)C1=CN([C@@H]2O[C@H](COP(=O)([O-])OP(=O)([O-])OC[C@H]3O[C@@H](n4cnc5c(N)ncnc54)[C@H](O)[C@@H]3O)[C@@H](O)[C@H]2O)C=CC1
- H(+) [hydron]: CHEBI:15378; formula H, charge 1; SMILES [H+]
Reaction SMILES (left to right): OC[C@H](O)C(O)[C@@H](O)CO.NC(=O)C1=CC=C[N+]([C@@H]2O[C@H](COP(=O)([O-])OP(=O)([O-])OC[C@H]3O[C@@H](N4C=NC5=C4N=CN=C5N)[C@H](O)[C@@H]3O)[C@@H](O)[C@H]2O)=C1>>O=C(CO)[C@H](O)[C@@H](O)CO.NC(=O)C1=CN([C@@H]2O[C@H](COP(=O)([O-])OP(=O)([O-])OC[C@H]3O[C@@H](N4C=NC5=C4N=CN=C5N)[C@H](O)[C@@H]3O)[C@@H](O)[C@H]2O)C=CC1.[H+]
Status: approved, chemically balanced.
Specific form of: a secondary alcohol + NAD(+) = a ketone + NADH + H(+) (RHEA:10740)

Enzymes curated in Swiss-Prot (7 proteins, 7 organisms):
- Aspergillus niger (strain ATCC MYA-4892 / CBS 513.88 / FGSC A1513): ladA (A2QAC0; experimental; PMID:16321042)
- Aspergillus oryzae (Yellow koji mold): ladA (Q763T4; experimental; PMID:16310740)
- Neurospora crassa (strain ATCC 24698 / 74-OR23-1A / CBS 708.71 / DSM 1257 / FGSC 987): ard-1 (Q7SI09; experimental; PMID:17938906)
- Penicillium rubens (strain ATCC 28089 / DSM 1075 / NRRL 1951 / Wisconsin 54-1255) (Penicillium chrysogenum): lad1 (B6HI95; experimental; PMID:20414651)
- Rasamsonia emersonii (Thermophilic fungus) (Talaromyces emersonii): lad (C5J3R8; experimental; PMID:20111899)
- Trichoderma reesei (Filamentous fungus) (Hypocrea jecorina): lad1 (Q96V44; experimental; PMID:11514550)
- Aureobasidium melanogenum (Aureobasidium pullulans var. melanogenum): (A0A385XI11; by similarity)

Literature: PMID:11514550

Enzyme classification: EC 1.1.1.12, L-arabinitol 4-dehydrogenase
Gene Ontology function: GO:0050019 L-arabinitol 4-dehydrogenase activity
Cross-references: MetaCyc L-ARABINITOL-4-DEHYDROGENASE-RXN; KEGG R01903
Rhea entry RHEA:16381.
